Organism: Homo sapiens
Source: CollecTRI2
Regulator class: candidate transcription cofactor
Content: signed links from curated resources and from text mining of abstracts (ExTRI2); counts in brackets are statements of an increase or a decrease

Activated targets (7):
- EOMES (eomesodermin): ExTRI2; PMID 24036311
- NOTCH1 (notch receptor 1): ExTRI2; PMID 26004236
- SOX2 (SRY-box transcription factor 2): ExTRI2; PMID 24036311
- FOXP3 (forkhead box P3): ExTRI2; PMID 28033649
- SOX17 (SRY-box transcription factor 17): ExTRI2; PMID 24036311
- ELF5 (E74 like ETS transcription factor 5): ExTRI2; PMID 24036311
- ITGB1 (integrin subunit beta 1): ExTRI2; PMID 26004236

Repressed targets (3):
- FOS (Fos proto-oncogene, AP-1 transcription factor subunit): ExTRI2 (0 up, 2 down); PMID 23593388
- IL17A (interleukin 17A): ExTRI2 (0 up, 3 down); PMID 24420920
- THBS1 (thrombospondin 1): ExTRI2; PMID 23094049

Targets with no sign in the literature, given a positive sign by the database's default rules (3):
- RAC1 (Rac family small GTPase 1): ExTRI2; PMID 30054448
- BMP2 (bone morphogenetic protein 2): ExTRI2; PMID 36383652
- SLC6A3 (solute carrier family 6 member 3): ExTRI2; PMID 26048990

Regulator: CTR9 (CTR9 component of Paf1/RNA polymerase II complex)
